(S)-hydroxynitrile lyase
Rhea reaction RHEA:54660

Enzyme classification: EC 4.1.2.47, (S)-hydroxynitrile lyase
Equation: an aromatic (S)-hydroxynitrile = an aromatic aldehyde + hydrogen cyanide
Left side:
- an aromatic (S)-hydroxynitrile [aromatic (S)-hydroxynitrile]: CHEBI:138306; formula C2H2NOR, charge 0; SMILES *[C@H](O)C#N
Right side:
- an aromatic aldehyde [arenecarbaldehyde]: CHEBI:33855; formula CHOR, charge 0; SMILES *C=O
- hydrogen cyanide: CHEBI:18407; formula CHN, charge 0; SMILES C#N
Reaction SMILES (left to right): *[C@H](O)C#N>>*C([H])=O.C#N
Status: approved, chemically balanced.
Gene Ontology function: GO:0052892 aromatic (S)-hydroxynitrile lyase activity
Cross-references: KEGG R09359; MetaCyc RXN-11732
Comment: Published in: - Förster, S., Roos, J., Effenberger, F., Wajant, H. and Sprauer, A. "The first recombinant hydroxynitrile lyase and its application in the synthesis of (S)-cyanohydrins. Angew." Chem. Int. Ed. 35 (1996) 437–439. - Klempier, N. and Griengl, H. "Aliphatic (S)-cyanohydrins by enzyme catalyzed synthesis." Tetrahedron Lett. 34 (1993) 4769–4772.
General form of 12 reaction(s):
- benzaldehyde + hydrogen cyanide = (S)-mandelonitrile (RHEA:77427)
- 4-methoxybenzaldehyde + hydrogen cyanide = (2S)-2-hydroxy-2-(4-methoxyphenyl)acetonitrile (RHEA:77447)
- piperonal + hydrogen cyanide = (2S)-2-(2H-1,3-benzodioxol-5-yl)-2-hydroxyacetonitrile (RHEA:77451)
- formylthiophene + hydrogen cyanide = (2R)-2-hydroxy-2-(thiophen-2-yl)acetonitrile (RHEA:77455)
- 3-formylthiophene + hydrogen cyanide = (2S)-2-hydroxy-2-(thiophen-3-yl)acetonitrile (RHEA:77459)
- furan-3-carbaldehyde + hydrogen cyanide = (2S)-2-(furan-3-yl)-2-hydroxyacetonitrile (RHEA:77463)
- 2-phenylacetaldehyde + hydrogen cyanide = (2S)-2-hydroxy-3-phenylpropanenitrile (RHEA:77499)
- 3-phenylpropanal + hydrogen cyanide = (2S)-2-hydroxy-4-phenylbutanenitrile (RHEA:77503)
- (E)-cinnamaldehyde + hydrogen cyanide = (2S,3E)-2-hydroxy-4-phenylbut-3-enenitrile (RHEA:77507)
- 2-methoxybenzaldehyde + hydrogen cyanide = (2S)-2-hydroxy-2-(2-methoxyphenyl)acetonitrile (RHEA:77511)
- 3-methoxybenzaldehyde + hydrogen cyanide = (2S)-2-hydroxy-2-(3-methoxyphenyl)acetonitrile (RHEA:77515)
- furfural + hydrogen cyanide = (2R)-2-(furan-2-yl)-2-hydroxyacetonitrile (RHEA:77519)

Enzymes curated in Swiss-Prot (2 proteins, 2 organisms):
- Hevea brasiliensis (Para rubber tree) (Siphonia brasiliensis): HNL, (S)-hydroxynitrile lyase (P52704; experimental)
- Manihot esculenta (Cassava) (Jatropha manihot): HNL, (S)-hydroxynitrile lyase (P52705; experimental)

Literature: PMID:19006143, PMID:18540112, PMID:18524775, PMID:12616635, PMID:17250917, PMID:15299689, PMID:18204865
